(9Z,12Z)-octadecadienoyl-CoA + glycine = N-(9Z,12Z-octadecadienoyl)-glycine + CoA + H(+)
Rhea reaction RHEA:64260

Left side:
- (9Z,12Z)-octadecadienoyl-CoA [linoleoyl-CoA(4−)]: CHEBI:57383; formula C39H62N7O17P3S, charge -4; SMILES CCCCC/C=C\C/C=C\CCCCCCCC(=O)SCCNC(=O)CCNC(=O)[C@H](O)C(C)(C)COP(=O)([O-])OP(=O)([O-])OC[C@H]1O[C@@H](n2cnc3c(N)ncnc32)[C@H](O)[C@@H]1OP(=O)([O-])[O-]
- glycine [glycine zwitterion]: CHEBI:57305; formula C2H5NO2, charge 0; SMILES [NH3+]CC(=O)[O-]
Right side:
- N-(9Z,12Z-octadecadienoyl)-glycine [N-linoleoylglycine(1−)]: CHEBI:150011; formula C20H34NO3, charge -1; SMILES CCCCC/C=C\C/C=C\CCCCCCCC(=O)NCC(=O)[O-]
- CoA [coenzyme A(4−)]: CHEBI:57287; formula C21H32N7O16P3S, charge -4; SMILES CC(C)(COP(=O)([O-])OP(=O)([O-])OC[C@H]1O[C@@H](n2cnc3c(N)ncnc32)[C@H](O)[C@@H]1OP(=O)([O-])[O-])[C@@H](O)C(=O)NCCC(=O)NCCS
- H(+) [hydron]: CHEBI:15378; formula H, charge 1; SMILES [H+]
Reaction SMILES (left to right): CCCCC/C=C\C/C=C\CCCCCCCC(=O)SCCNC(=O)CCNC(=O)[C@H](O)C(C)(C)COP(=O)([O-])OP(=O)([O-])OC[C@H]1O[C@@H](N2C=NC3=C2N=CN=C3N)[C@H](O)[C@@H]1OP(=O)([O-])[O-].[NH3+]CC(=O)[O-]>>CCCCC/C=C\C/C=C\CCCCCCCC(=O)NCC(=O)[O-].CC(C)(COP(=O)([O-])OP(=O)([O-])OC[C@H]1O[C@@H](N2C=NC3=C2N=CN=C3N)[C@H](O)[C@@H]1OP(=O)([O-])[O-])[C@@H](O)C(=O)NCCC(=O)NCCS.[H+]
Status: approved, chemically balanced.
Gene Ontology function: GO:0047961 glycine N-acyltransferase activity
Specific form of: a fatty acyl-CoA + glycine = an N-(fatty acyl)-glycine + CoA + H(+) (RHEA:64244)

Enzymes curated in Swiss-Prot (1 proteins, 1 organisms):
- Homo sapiens (Human): GLYATL2, Glycine N-acyltransferase-like protein 2 (Q8WU03; experimental; PMID:20305126)

Literature: PMID:20305126
